Category: Adult bone marrow
Organism: Homo sapiens
Source: UniProt tissue, tissue

Members (6):
1. AKNA, ANKLE1, CCL23, KLF1, PTCRA, STEAP3